Complex: CASP10-FADD-FAS complex
Species: Homo sapiens
Database: CORUM
Description: Stimulation of Fas was induced by anti-Fas or by FasL. FRET signals showed pairs of of caspase-8 and -10 DEDs (death effector domains) with themselves and with each other, indicating a natural propensity of these domains to cause homotypic and heterotypic complexes.
Functions: apoptotic process; caspase binding
Cell line: primary human T cells
Purification: fluorescent resonance energy transfer
Reference: PMID 11717445

Subunits (3):
- CASP10 (caspase 10): Caspase-10; 2 copies
- FADD (Fas associated via death domain): FAS-associated death domain protein
- FAS (Fas cell surface death receptor): Tumor necrosis factor receptor superfamily member 6
